Pathway figure: FGF and FGFR families
Paper: The Fibroblast Growth Factor signaling pathway. David M Ornitz, et al. Wiley Interdiscip Rev Dev Biol. 2015 May;4(3):215-266. PMC4393358, Figure 1
Automatic matches of the figure's words to Homo sapiens gene names (unchecked): IL1B, TK1, TK2

Caption: FGF and FGFR families. (a) Phylogenetic analysis suggests that 22 Fgf genes can be arranged into seven subfamilies containing two to four members each. Branch lengths are proportional to the evolutionary distance between each gene. The Fgf1, Fgf4, Fgf7, Fgf8, and Fgf9 subfamily genes encode secreted canonical FGFs, which bind to and activate FGFRs with heparin/HS as a cofactor. The Fgf15/19 subfamily members encode endocrine FGFs, which bind to and activate FGFRs with the Klotho family protein as a cofactor. The Fgf11 subfamily genes encode intracellular FGFs, which are non-signaling proteins serving as cofactors for voltage gated sodium channels and other molecules. (b) Schematic representations of FGFR protein structures are shown. FGFR is a receptor tyrosine kinase of ∼800 amino acids with several domains including three extracellular immunoglobulin-like domains (I, II, and III), a transmembrane domain (TM), and two intracellular tyrosine kinase domains (TK1 and TK2). SP indicates a cleavable secreted signal sequence. The Fgfr gene family is comprised of four members, Fgfr1-Fgfr4. Among them, Fgfr1–Fgfr3 generate two major splice variants of immunoglobulin-like domain III, referred to as IIIb and IIIc, which are essential determinants of ligand-binding specificity. (c) The schematic representation of FGFRL1/FGFR5 protein structure is shown. FGFRL1, with structural similarity to FGFRs, is a membrane protein of ∼500 amino acids with three extracellular immunoglobulin-like domains (I, II, and III), a transmembrane domain (TM), and a short intracellular tail with no tyrosine kinase domain. SP indicates a cleavable secreted signal sequence.
